Candidate Homo sapiens genes, from OCR of the figure and alias matching: AKT2, LAMTOR3, NFKB2, ARAF, TRADD, KRAS, HRAS, EGR1, ITGB1, RB1, FOXO3, PTEN, NFKB1, TP53, CDKN1B, FOS, FOXO1, BAD, YWHAH, BRAF
Candidate Mus musculus genes, from OCR of the figure and alias matching: Akt2, Lamtor3, Nfkb2, Araf, Tradd, Kras, Hras, Egr1, Nras, Itgb1, Rb1, Foxo3, Pten, pid, Nfkb1, Cdkn1b, Fos, Foxo1, Igf1, te, Bad, Ywhah, Braf

Caption: Network contains differentially expressed 43 genes. Top functions of the genes were related to molecular and cellular functions and physiological system development and function. Ingenuity Pathway Analysis network legend is on the left side.
Paper: 2-Methoxy-1,4-naphthoquinone (MNQ) regulates cancer key genes of MAPK, PI3K, and NF-κB pathways in Raji cells. Teck Yew Wong, et al. Genomics Inform. 2022 Mar;20(1):e7. PMC9001993, F5
Pathway figure: 2-Methoxy-1,4-naphthoquinone (MNQ) regulates cancer key genes of MAPK, PI3K, and NFKB pathways in Raji cells
